Organism: Borreliella burgdorferi (strain ZS7) (Borrelia burgdorferi)

Member: Bifunctional protein FolD, gene folD (BbuZS7_0026), UniProt B7J0W5, EC 1.5.1.5, 3.5.4.9
  (6R)-5,10-methylene-5,6,7,8-tetrahydrofolate + NADP(+) = (6R)-5,10-methenyltetrahydrofolate + NADPH [RHEA:22812]
  (6R)-5,10-methenyltetrahydrofolate + H2O = (6R)-10-formyltetrahydrofolate + H(+) [RHEA:23700]
  Evidence for the pathway: by sequence model
Member: Serine hydroxymethyltransferase, gene glyA (BbuZS7_0615), UniProt B7J2G3, EC 2.1.2.1
  (6R)-5,10-methylene-5,6,7,8-tetrahydrofolate + glycine + H2O = (6S)-5,6,7,8-tetrahydrofolate + L-serine [RHEA:15481]
  Cofactors: pyridoxal 5'-phosphate
  Location: Cytoplasm
  Evidence for the pathway: by sequence model

Pathway: tetrahydrofolate interconversion (one-carbon metabolism) in Borreliella burgdorferi (strain ZS7) (Borrelia burgdorferi).
